Organism: Homo sapiens
Source: CORUM
Cell line: COS-1 cells
Purification: two hybrid; coimmunoprecipitation; gst pull down
Reference: PMID 18563714

Subunits (2):
- CCDC62 (coiled-coil domain containing 62): Coiled-coil domain-containing protein 62
- ESR1 (estrogen receptor 1): Estrogen receptor

Complex: CCDC62-ESR1 complex
CCDC62 can enhance estrogen receptor alpha (ESR1) transactivation in a dose-dependent manner and up-regulate the expression of the endogenous ESR1 target gene, stromal-derived factor-1 (SDF-1), in the prostate stromal cells. Formation of the CCDC62-ESR1 complex occurs ligand-dependent (E2).
Functions: nucleus; response to estradiol; cellular response to hormone stimulus; positive regulation of DNA-templated transcription
Drugs: Using luciferase reporter gene experiments in COS-1 cells, it was shown that estradiol (E2) increases the activity of the CCDC62-ESR1 complex (PMID: 18563714).
